# SAG1910 regulon

Organism: Streptococcus equi subsp. zooepidemicus MGCS10565
Source: RegPrecise 3
Regulator type: Transcription factor
Regulation mode: repressor
Size: 1 genes in 1 operons
Method: comparative genomics reconstruction; positions are relative to the first gene's start codon

Regulated operons:
Operon SDEG_0249
  Site: AATCACTACATAGTATAA at -58 (score 5.1)
  SDEG_0249 (Sez_1761): Predicted NADPH-dependent FMN reductase

Biological process: unknown
Regulator family: MarR
Regulator locus tag: Sez_1762
Regulog: SAG1910 - Streptococcaceae
